Pathway figure: Relationship between PI3-K–Akt–mTOR signaling and autophagy in muscular dystrophy
Paper: The Intriguing Regulators of Muscle Mass in Sarcopenia and Muscular Dystrophy. Kunihiro Sakuma, et al. Front Aging Neurosci. 2014;6:230. PMC4148637, F1
Candidate Homo sapiens genes, from OCR of the figure and alias matching: FOXO3, TSC2, RHEB, ATG12, BNIP3
Candidate Mus musculus genes, from OCR of the figure and alias matching: Foxo3, Tsc2, Rheb, Atg12, Bnip3

Caption: The relationship between PI3-K–Akt–mTOR signaling and autophagy in muscular dystrophy. The major anabolic pathway regulating protein synthesis in skeletal muscle is mTOR/TORC1 signaling. Upstream trigger (IGF-1, mechanical stress, etc.) activates mTOR signaling through a number of different intermediary proteins such as Akt and Rheb. Several anabolic stimulation increases the amount of activated Akt, which blocks the nuclear translocation of Foxo3 to enhance the expression of autophagy-related genes (Bnip, LC3, and Atg12) and atrogene (atrogin-1 and MuRF-1). In dystrophic muscle, higher Akt potently blocks the inhibition of Rheb by TSC-1/TSC-2, and hyperactivate mTORC1. Unnecessary activated mTORC1 would extremely enhance protein synthesis and blocks autophagy-dependent signaling. Therefore, muscular dystrophy exhibits apparent defect of autophagic process similar to sarcopenic muscle.
